Reaction catalysed:
- choline + acetyl-CoA = acetylcholine + CoA
Rhea reactions: choline + acetyl-CoA = acetylcholine + CoA (RHEA:18821)

Swiss-Prot proteins (8 in 8 organisms):
- Caenorhabditis elegans: cha-1 (P32756)
- Danio rerio (Zebrafish) (Brachydanio rerio): chat (B2ZGJ1)
- Drosophila melanogaster (Fruit fly): ChAT (P07668)
- Gallus gallus (Chicken): CHAT (Q90YJ9)
- Homo sapiens (Human): CHAT (P28329)
- Mus musculus (Mouse): Chat (Q03059)
- Rattus norvegicus (Rat): Chat (P32738)
- Sus scrofa (Pig): CHAT (P13222)

This is EC 2.3.1.6, choline O-acetyltransferase.
Other names: CHOACTase; choline acetylase
Class: Transferases (EC 2.-.-.-) > Acyltransferases (EC 2.3.-.-) > Transferring groups other than amino-acyl groups (EC 2.3.1.-)
Comments:
- Propanoyl-CoA can act, more slowly, in place of acetyl-CoA.
